a (3R,14S)-3-hydroxy-14-methylhexadecanoyl-[acp] (cpd48468) in ModelSEED biochemistry

formula C31H58N3O10PR2S, charge 0; SMILES *[NH2+][C@@H](COP(=O)([O-])OCC(C)(C)[C@@H](O)C(=O)NCCC(=O)NCCSC(=O)C[C@H](O)CCCCCCCCCC[C@@H](C)CC)C(*)=O

Synonyms: a (3R,14S)-3-hydroxy-14-methylhexadecanoyl-[acyl-carier-protein]

MetaCyc 3-Hydroxy-14-Methylhexadecanoyl-ACPs

Consumed in:
- NADP + a (3R,14S)-3-hydroxy-14-methylhexadecanoyl-[acp] <=> NADPH + H+ + a (14S)-14-methyl-3-oxohexadecanoyl-[acp] (rxn57464)
- a (3R,14S)-3-hydroxy-14-methylhexadecanoyl-[acp] <=> H2O + a (2E,14S)-14-methylhexadec-2-enoyl-[acp] (rxn57744)